Drug: Rodatristat (USAN)
KEGG drug D11317

Properties:
* Formula: C27H27ClF3N5O3
* Exact mass: 561.1755
* Mol weight: 561.98

Efficacy:
* Antihypertensive, Tryptophan hydroxylase inhibitor

Targets:
* TPH1

Pathways of the targets:
* Tryptophan metabolism (hsa00380)
* Serotonergic synapse (hsa04726)

Classification:
* Target-based classification of drugs > Enzymes > Oxidoreductases (EC1) > Other monooxygenases > TPH1

Comment:
* Treatment of pulmonary arterial hypertension
* Chemical structure group: DG02986

Cross-references:
* CAS: 1673568-73-4
* PubChem: 384585295
* PDB-CCD: 6Z4[PDBj]
